RHEA:54780: [LarE protein]-S-[1-(5-O-phosphono-beta-D-ribofuranosyl)-5-(sulfanylcarbonyl)pyridinium-3-carbonyl]-L-cysteine = pyridinium-3,5-bisthiocarboxylate mononucleotide + [LarE protein]-dehydroalanine + H(+)

Participants:
- [LarE protein]-S-[1-(5-O-phosphono-beta-D-ribofuranosyl)-5-(sulfanylcarbonyl)pyridinium-3-carbonyl]-L-cysteine: GENERIC:13984; reactive part S-[1-(5-O-phospho-beta-D-ribofuranosyl)-5-(sulfanylcarbonyl)pyridinium-3-carbonyl]-L-cysteine residue (CHEBI:137357)
- pyridinium-3,5-bisthiocarboxylate mononucleotide [pyridinium-3,5-bisthiocarboxylate mononucleotide(3−)]: CHEBI:137372; formula C12H11NO9PS2, charge -3; SMILES O=C([S-])c1cc(C(=O)[S-])c[n+]([C@@H]2O[C@H](COP(=O)([O-])[O-])[C@@H](O)[C@H]2O)c1
- [LarE protein]-dehydroalanine: GENERIC:13985; reactive part dehydroalanine residue (CHEBI:90873)
- H(+) [hydron]: CHEBI:15378; formula H, charge 1; SMILES [H+]
Reaction SMILES (left to right): *N[C@@H](CSC(=O)C1=CC(C(=O)[S-])=C[N+]([C@@H]2O[C@H](COP(=O)([O-])[O-])[C@@H](O)[C@H]2O)=C1)C(*)=O>>O=C([S-])C1=CC(C(=O)[S-])=C[N+]([C@@H]2O[C@H](COP(=O)([O-])[O-])[C@@H](O)[C@H]2O)=C1.*NC(=C)C(*)=O.[H+]
Status: approved, chemically balanced.
Cross-references: MetaCyc RXN-19049
Comment: RHEA:54780 part of RHEA:54892

Literature: PMID:27114550
